Pathway figure: Transcriptomes in Healthy and Diseased Gingival Tissues
Paper: Transcriptomes in Healthy and Diseased Gingival Tissues. Ryan Demmer, et al. J Periodontol. ;79(11):2112-2124. PMC2637651, F3
Possible Homo sapiens genes, matched automatically to the figure's text: BDNF, MPI, MOS, FLNA, CRKL, STS, FAS, DAXX, MAX, MKKS, CD14, TAB2, NLK, EGF

Caption: Ontology analysis of selected pathways. (A) MAPK signaling pathway; (B) cytokine-cytokine receptor interaction; (C) cell adhesion molecules; (D) apoptosis. Genes shown in red are over-expressed and genes shown in blue under-expressed in diseased gingival tissues when compared to healthy tissues. Genes in green are unchanged at the p<0.05 significance level.
